Module: beta-Oxidation, peroxisome, tri/dihydroxycholestanoyl-CoA => choloyl/chenodeoxycholoyl-CoA
KEGG module M00862
Class: Pathway modules > Lipid metabolism > Sterol biosynthesis

## Reaction steps
1) (25S)-3alpha,7alpha,12alpha-Trihydroxy-5beta-cholestan-26-oyl-CoA => (24E)-3alpha,7alpha,12alpha-Trihydroxy-5beta-cholest-24-enoyl-CoA. (25S)-3alpha,7alpha,12alpha-Trihydroxy-5beta-cholestan-26-oyl-CoA + Acceptor <=> (24E)-3alpha,7alpha,12alpha-Trihydroxy-5beta-cholest-24-enoyl-CoA + Reduced acceptor (R08735, EC 1.17.99.3); catalysed by 3alpha,7alpha,12alpha-trihydroxy-5beta-cholestanoyl-CoA 24-hydroxylase (ACOX2, K10214). Genes: human ACOX2.
2) (24E)-3alpha,7alpha,12alpha-Trihydroxy-5beta-cholest-24-enoyl-CoA => (24R,25R)-3alpha,7alpha,12alpha,24-Tetrahydroxy-5beta-cholestanoyl-CoA. (24R,25R)-3alpha,7alpha,12alpha,24-Tetrahydroxy-5beta-cholestanoyl-CoA <=> (24E)-3alpha,7alpha,12alpha-Trihydroxy-5beta-cholest-24-enoyl-CoA + H2O (R04813, EC 4.2.1.107); catalysed by (3R)-3-hydroxyacyl-CoA dehydrogenase / 3a,7a,12a-trihydroxy-5b-cholest-24-enoyl-CoA hydratase / enoyl-CoA hydratase 2 (HSD17B4, K12405). Genes: human HSD17B4.
3) (24R,25R)-3alpha,7alpha,12alpha,24-Tetrahydroxy-5beta-cholestanoyl-CoA => 3alpha,7alpha,12alpha-Trihydroxy-5beta-24-oxocholestanoyl-CoA. (24R,25R)-3alpha,7alpha,12alpha,24-Tetrahydroxy-5beta-cholestanoyl-CoA + NAD+ <=> 3alpha,7alpha,12alpha-Trihydroxy-5beta-24-oxocholestanoyl-CoA + NADH + H+ (R04812, EC 1.1.1.-); catalysed by (3R)-3-hydroxyacyl-CoA dehydrogenase / 3a,7a,12a-trihydroxy-5b-cholest-24-enoyl-CoA hydratase / enoyl-CoA hydratase 2 (HSD17B4, K12405). Genes: human HSD17B4.
4) 3alpha,7alpha,12alpha-Trihydroxy-5beta-24-oxocholestanoyl-CoA => Choloyl-CoA. Propanoyl-CoA + Choloyl-CoA <=> CoA + 3alpha,7alpha,12alpha-Trihydroxy-5beta-24-oxocholestanoyl-CoA (R03719, EC 2.3.1.176); catalysed by sterol carrier protein 2 (SCP2, SCPX, K08764). Genes: human SCP2.
5) New starting compound: (25S)-3alpha,7alpha-Dihydroxy-5beta-cholestanoyl-CoA => (24E)-3alpha,7alpha-Dihydroxy-5beta-cholest-24-enoyl-CoA. (25S)-3alpha,7alpha-Dihydroxy-5beta-cholestanoyl-CoA + Acceptor <=> (24E)-3alpha,7alpha-Dihydroxy-5beta-cholest-24-enoyl-CoA + Reduced acceptor (R08740, EC 1.17.99.3); catalysed by 3alpha,7alpha,12alpha-trihydroxy-5beta-cholestanoyl-CoA 24-hydroxylase (ACOX2, K10214). Genes: human ACOX2.
6) (24E)-3alpha,7alpha-Dihydroxy-5beta-cholest-24-enoyl-CoA => (24R,25R)-3alpha,7alpha,24-Trihydroxy-5beta-cholestanoyl-CoA. (24E)-3alpha,7alpha-Dihydroxy-5beta-cholest-24-enoyl-CoA + H2O <=> (24R,25R)-3alpha,7alpha,24-Trihydroxy-5beta-cholestanoyl-CoA (R04809, EC 4.2.1.107); catalysed by (3R)-3-hydroxyacyl-CoA dehydrogenase / 3a,7a,12a-trihydroxy-5b-cholest-24-enoyl-CoA hydratase / enoyl-CoA hydratase 2 (HSD17B4, K12405). Genes: human HSD17B4.
7) (24R,25R)-3alpha,7alpha,24-Trihydroxy-5beta-cholestanoyl-CoA => 3alpha,7alpha-Dihydroxy-5beta-24-oxocholestanoyl-CoA. (24R,25R)-3alpha,7alpha,24-Trihydroxy-5beta-cholestanoyl-CoA + NAD+ <=> 3alpha,7alpha-Dihydroxy-5beta-24-oxocholestanoyl-CoA + NADH + H+ (R04810, EC 1.1.1.-); catalysed by (3R)-3-hydroxyacyl-CoA dehydrogenase / 3a,7a,12a-trihydroxy-5b-cholest-24-enoyl-CoA hydratase / enoyl-CoA hydratase 2 (HSD17B4, K12405). Genes: human HSD17B4.
8) 3alpha,7alpha-Dihydroxy-5beta-24-oxocholestanoyl-CoA => Chenodeoxycholoyl-CoA. Propanoyl-CoA + Chenodeoxycholoyl-CoA <=> CoA + 3alpha,7alpha-Dihydroxy-5beta-24-oxocholestanoyl-CoA (R04811, EC 2.3.1.176); catalysed by sterol carrier protein 2 (SCP2, SCPX, K08764). Genes: human SCP2.

## Required orthologs, block by block
1) 3alpha,7alpha,12alpha-trihydroxy-5beta-cholestanoyl-CoA 24-hydroxylase (ACOX2, K10214)
2) (3R)-3-hydroxyacyl-CoA dehydrogenase / 3a,7a,12a-trihydroxy-5b-cholest-24-enoyl-CoA hydratase / enoyl-CoA hydratase 2 (HSD17B4, K12405)
3) sterol carrier protein 2 (SCP2, SCPX, K08764)

## Logical definition
K10214 K12405 K08764

## Organisms with the complete set
* 347 genomes: Animals 333, Other 14
* Including Homo sapiens (human), Mus musculus (house mouse)

## Pathways
* Primary bile acid biosynthesis (map00120)
* Metabolic pathways (map01100)

## Reaction modules
* RM018  Beta oxidation in acyl-CoA degradation

## References
* Waterham HR et al. Human disorders of peroxisome metabolism and biogenesis. Biochim Biophys Acta 1863:922-33 (2016) doi:10.1016/j.bbamcr.2015.11.015
